# Antigen peptide transporter 2 (gene TAP2, UniProt Q03519, HMDBP10765, locus 6p21.3); also called APT2, ATP-binding cassette sub-family B member 3, PSF-2, Peptide supply factor 2, Peptide transporter PSF2, Peptide transporter TAP2, Peptide transporter involved in antigen processing 2, Really interesting new gene 11 protein

Organism: Homo sapiens
EC: 7.4.2.14
Location: Endoplasmic reticulum membrane; Multi-pass membrane protein
General function: Involved in ATP binding
Specific function: Involved in the transport of antigens from the cytoplasm to the endoplasmic reticulum for association with MHC class I molecules. Also acts as a molecular scaffold for the final stage of MHC class I folding, namely the binding of peptide. Nascent MHC class I molecules associate with TAP via tapasin. Inhibited by the covalent attachment of herpes simplex virus ICP47 protein, which blocks the peptide-binding site of TAP. Inhibited by human cytomegalovirus US6 glycoprotein, which binds to the lumenal side of the TAP complex and inhibits peptide translocation by specifically blocking ATP-binding to TAP1 and prevents the conformational rearrangement of TAP induced by peptide binding. Inhibited by human adenovirus E3-19K glycoprotein, which binds the TAP complex and acts as a tapasin inhibitor, preventing MHC class I/TAP association
Domains: ABC_tran (PF00005), ABC_membrane (PF00664)

## Associated metabolites
Adenosine triphosphate

## Gene Ontology
Component: membrane; membrane part; cell part; intrinsic to membrane; integral to membrane
Function: hydrolase activity, acting on acid anhydrides, in phosphorus-containing anhydrides; pyrophosphatase activity; nucleoside-triphosphatase activity; transmembrane transporter activity; atpase activity; active transmembrane transporter activity; primary active transmembrane transporter activity; p-p-bond-hydrolysis-driven transmembrane transporter activity; atpase activity, coupled to transmembrane movement of substances; peptide transporter activity; adenyl nucleotide binding; hydrolase activity; catalytic activity; nucleotide binding; binding; nucleoside binding; purine nucleoside binding; adenyl ribonucleotide binding; atp binding; hydrolase activity, acting on acid anhydrides; transporter activity; substrate-specific transporter activity
Process: peptide transport; transmembrane transport; transport; establishment of localization

## References
PMID 14574404, PMID 15489334, PMID 8568858, PMID 1453454, PMID 1946428, PMID 8670825, PMID 8955196, PMID 9175839, PMID 10227971, PMID 11157746, PMID 19201886, PMID 1570316, PMID 1741401, PMID 8428770, PMID 9916708, PMID 7792761, PMID 9672156, PMID 8162639, PMID 7517574, PMID 9324024, PMID 11294565